A KEGG ortholog group

## Pathways
* Virion - Herpesvirus (map03266)
* Viral protein interaction with cytokine and cytokine receptor (map04061)

## Functional classification
* KEGG Orthology (KO) > Brite Hierarchies > Viral protein families > Viral proteins
* Viral proteins > dsDNA viruses > Other herpesvirus
* Viral network perturbations [br03223.html] > Cytokine-cytokine receptor interaction

Name of this ortholog: Simplexvirus envelope glycoprotein G
KEGG ortholog K23382
Symbol: gG

## References
* Rekabdar E et al. Variability of the glycoprotein G gene in clinical isolates of herpes simplex virus type 1. Clin Diagn Lab Immunol 6:826-31 (1999)
* McGeoch DJ et al. DNA sequence and genetic content of the HindIII l region in the short unique component of the herpes simplex virus type 2 genome: identification of the gene encoding glycoprotein G, and evolutionary comparisons. J Gen Virol 68 ( Pt 1):19-38 (1987) PMID:3027242
